Pathway figure: The synthesis of ceramide is regulated by several enzymes such as sphingomyelinase, Beta-glucocerebrosidase, and ceramidase
Paper: A Study on Altered Expression of Serine Palmitoyltransferase and Ceramidase in Psoriatic Skin Lesion. Kyung-Kook Hong, et al. J Korean Med Sci. 2007 Oct;22(5):862-867. PMC2693854, F5

Caption: The synthesis of ceramide is regulated by several enzymes such as sphingomyelinase, β-glucocerebrosidase, and ceramidase. Also a de novo pathway mediated by serine palmitoyltransferase (SPT) functions as the key pathway of ceramide systhesis. SM, spingomyelin; SPT, serine palmitoyltransferase.
